Androgens
Rattus rattus, Comparative Toxicogenomics Database, MeSH D000728

Androgens affects the expression of mRNA:
- GPX5 (PMID 1386734)
